Organism: Homo sapiens
Source: PhosphoSitePlus regulatory sites

Modified sites with a known effect (9):
- S148 phosphorylation: NSIKMWFsPRSKKVR | process: cell cycle regulation | note: resistance to genotoxic stress (mitomycin C) | PMID 15855157
- S184 phosphorylation: QDSYEFVsPSPPADV | process: cell cycle regulation | note: resistance to genotoxic stress (mitomycin C) | PMID 15855157
- S186 phosphorylation: SYEFVSPsPPADVSE | process: cell cycle regulation | note: resistance to genotoxic stress (mitomycin C) | PMID 15855157
- S251 phosphorylation: SQPSVISsPQINGEI | process: cell cycle regulation | note: resistance to genotoxic stress (mitomycin C) | PMID 15855157
- T299 phosphorylation: KSRNEVVtPEKVCKN | process: cell cycle regulation | note: resistance to genotoxic stress (mitomycin C) | PMID 15855157
- S391 phosphorylation: SDEFISLsPGTPPST | process: cell cycle regulation | note: resistance to genotoxic stress (mitomycin C) | PMID 15855157
- T394 phosphorylation: FISLSPGtPPSTLSS | process: cell cycle regulation | note: resistance to genotoxic stress (mitomycin C) | PMID 15855157
- T714 phosphorylation: PKPDSDVtQTINTVA | process: RNA stability, altered | note: inhibits mRNA processing | PMID 16651405
- T734 phosphorylation: DSDQRFCtQYIIYED | process: RNA stability, altered | note: inhibits mRNA processing | PMID 16651405

Protein: BARD1 (BRCA1 associated RING domain 1)
Protein type: EC 6.3.2.-; EC 6.3.2.19; Ligase; UBIQUITIN LIGASE; Ubiquitin conjugating system; Ubiquitin ligase
UniProt: Q99728
